Relations of Homo sapiens OLFM3 in Comparative Toxicogenomics Database, through Pathway Commons
Pathway Commons computed the links between genes from records about chemicals. Many just mean that two genes share a chemical or a treatment in the cited papers.

OLFM3 has its expression controlled by NOG [PMID 27188386].
OLFM3 is affected by 4,4'-sulfonyldiphenol [PMID 31601247]; O-methyleugenol [PMID 32234424]; Resveratrol [PMID 23557933]; acrylamide [PMID 32763439]; aflatoxin B1 [PMID 27153756, 30157460]; all-trans-retinoic acid [PMID 21934132, 23724009]; atrazine [PMID 22378314]; belinostat [PMID 26272509]; benzo[a]pyrene [PMID 22316170, 27901495, 30157460]; bisphenol A [PMID 31601247]; bisphenol F [PMID 31601247]; carbamazepine [PMID 25979313]; dorsomorphin [PMID 27188386]; entinostat [PMID 26272509, 27188386]; ethanol [PMID 23378141]; folic acid [PMID 23378141]; fulvestrant [PMID 31601247]; lead(0) [PMID 28903495]; mercury dibromide [PMID 27188386]; methylmercury chloride [PMID 26272509, 28001369]; p-chloromercuribenzoic acid [PMID 26272509]; panobinostat [PMID 26272509, 27188386]; paracetamol [PMID 26690555]; trichostatin A [PMID 24935251, 26272509]; valproic acid [PMID 24383497, 24935251, 25979313, 28001369].